# BTLA
Organism: Homo sapiens
Protein name: B- and T-lymphocyte attenuator

Receptors in cell-cell communication lists:
TNFRSF14 (Tumor necrosis factor receptor superfamily member 14): listed by Baccin 2019 (via LIANA), CellChatDB (via LIANA), CellChatDB v2, CellPhoneDB v5, CellTalkDB, Cellinker (via LIANA), ConnectomeDB2025, EMBRACE (via LIANA), Guide to Pharmacology (via LIANA), ICELLNET (via LIANA), ICELLNET v2, LIANA consensus, LRdb, NicheNet v1, NicheNet v2, OmniPath ligrecextra, Ramilowski 2015, connectomeDB2020, iTALK; BTLA signalling; secreted signaling; Signaling by Tumor necrosis factor; ligand-receptor; Checkpoint: TNF; plasma membrane ligand; literature supported; checkpoint; PMID 21941365, 31204070, 15568026, 12796776, 22437870, 16131544, 21982860, 16169851
VTCN1 (V-set domain-containing T-cell activation inhibitor 1): listed by Baccin 2019 (via LIANA), CellTalkDB, ICELLNET (via LIANA), ICELLNET v2, LRdb, NicheNet v2, OmniPath ligrecextra, Ramilowski 2015, connectomeDB2020, iTALK; Checkpoint: B7; plasma membrane ligand; literature supported; checkpoint; PMID 12796776
CD79A (B-cell antigen receptor complex-associated protein alpha chain): listed by CellTalkDB, EMBRACE (via LIANA), LIANA consensus, LRdb, NicheNet v2, OmniPath ligrecextra, Ramilowski 2015, connectomeDB2020, iTALK; plasma membrane ligand; literature supported; checkpoint; PMID 19155498
CD247 (T-cell surface glycoprotein CD3 zeta chain): listed by CellTalkDB, EMBRACE (via LIANA), LIANA consensus, LRdb, NicheNet v2, OmniPath ligrecextra, Ramilowski 2015, iTALK; putative; checkpoint; PMID 32196115
CD276 (CD276 antigen): listed by Cellinker (via LIANA), NicheNet v2